Ebp (3-beta-hydroxysteroid-Delta(8),Delta(7)-isomerase, P70245), Mus musculus

Lipid metabolism enzyme curated in SwissLipids (SLP:000001210). Curated reactions: 1.

- 5alpha-cholest-8-en-3beta-ol => lathosterol [RHEA:15283]